Curated chemical-gene interactions, Comparative Toxicogenomics Database (part 5 of 16)
Organism: Mus musculus

- [2,4,4'-trichlorobiphenyl co-treated with the compound co-treated with 2,4,5,2',5'-pentachlorobiphenyl co-treated with 2,2',3',4,4',5-hexachlorobiphenyl co-treated with 2,4,5,2',4',5'-hexachlorobiphenyl co-treated with PCB 180] results in decreased expression of DPP10 mRNA (PMID 25510870)
- [2,4,4'-trichlorobiphenyl co-treated with the compound co-treated with 2,4,5,2',5'-pentachlorobiphenyl co-treated with 2,2',3',4,4',5-hexachlorobiphenyl co-treated with 2,4,5,2',4',5'-hexachlorobiphenyl co-treated with PCB 180] results in decreased expression of DPPA1 mRNA (PMID 25510870)
- [2,4,4'-trichlorobiphenyl co-treated with the compound co-treated with 2,4,5,2',5'-pentachlorobiphenyl co-treated with 2,2',3',4,4',5-hexachlorobiphenyl co-treated with 2,4,5,2',4',5'-hexachlorobiphenyl co-treated with PCB 180] results in increased expression of DRAXIN mRNA (PMID 25510870)
- [2,4,4'-trichlorobiphenyl co-treated with the compound co-treated with 2,4,5,2',5'-pentachlorobiphenyl co-treated with 2,2',3',4,4',5-hexachlorobiphenyl co-treated with 2,4,5,2',4',5'-hexachlorobiphenyl co-treated with PCB 180] results in decreased expression of DRC3 mRNA (PMID 25510870)
- [2,4,4'-trichlorobiphenyl co-treated with the compound co-treated with 2,4,5,2',5'-pentachlorobiphenyl co-treated with 2,2',3',4,4',5-hexachlorobiphenyl co-treated with 2,4,5,2',4',5'-hexachlorobiphenyl co-treated with PCB 180] results in increased expression of DSCAML1 mRNA (PMID 25510870)
- [2,4,4'-trichlorobiphenyl co-treated with the compound co-treated with 2,4,5,2',5'-pentachlorobiphenyl co-treated with 2,2',3',4,4',5-hexachlorobiphenyl co-treated with 2,4,5,2',4',5'-hexachlorobiphenyl co-treated with PCB 180] results in increased expression of DSCC1 mRNA (PMID 25510870)
- [2,4,4'-trichlorobiphenyl co-treated with the compound co-treated with 2,4,5,2',5'-pentachlorobiphenyl co-treated with 2,2',3',4,4',5-hexachlorobiphenyl co-treated with 2,4,5,2',4',5'-hexachlorobiphenyl co-treated with PCB 180] results in decreased expression of DTNA mRNA (PMID 25510870)
- [2,4,4'-trichlorobiphenyl co-treated with the compound co-treated with 2,4,5,2',5'-pentachlorobiphenyl co-treated with 2,2',3',4,4',5-hexachlorobiphenyl co-treated with 2,4,5,2',4',5'-hexachlorobiphenyl co-treated with PCB 180] results in decreased expression of DTNB mRNA (PMID 25510870)
- [2,4,4'-trichlorobiphenyl co-treated with the compound co-treated with 2,4,5,2',5'-pentachlorobiphenyl co-treated with 2,2',3',4,4',5-hexachlorobiphenyl co-treated with 2,4,5,2',4',5'-hexachlorobiphenyl co-treated with PCB 180] results in increased expression of DUSP14 mRNA (PMID 25510870)
- [2,4,4'-trichlorobiphenyl co-treated with the compound co-treated with 2,4,5,2',5'-pentachlorobiphenyl co-treated with 2,2',3',4,4',5-hexachlorobiphenyl co-treated with 2,4,5,2',4',5'-hexachlorobiphenyl co-treated with PCB 180] results in decreased expression of DUSP19 mRNA (PMID 25510870)
- [2,4,4'-trichlorobiphenyl co-treated with the compound co-treated with 2,4,5,2',5'-pentachlorobiphenyl co-treated with 2,2',3',4,4',5-hexachlorobiphenyl co-treated with 2,4,5,2',4',5'-hexachlorobiphenyl co-treated with PCB 180] results in decreased expression of DVL3 mRNA (PMID 25510870)
- [2,4,4'-trichlorobiphenyl co-treated with the compound co-treated with 2,4,5,2',5'-pentachlorobiphenyl co-treated with 2,2',3',4,4',5-hexachlorobiphenyl co-treated with 2,4,5,2',4',5'-hexachlorobiphenyl co-treated with PCB 180] results in increased expression of DXERTD223E mRNA (PMID 25510870)
- [2,4,4'-trichlorobiphenyl co-treated with the compound co-treated with 2,4,5,2',5'-pentachlorobiphenyl co-treated with 2,2',3',4,4',5-hexachlorobiphenyl co-treated with 2,4,5,2',4',5'-hexachlorobiphenyl co-treated with PCB 180] results in decreased expression of DYNLT1C mRNA (PMID 25510870)
- [2,4,4'-trichlorobiphenyl co-treated with the compound co-treated with 2,4,5,2',5'-pentachlorobiphenyl co-treated with 2,2',3',4,4',5-hexachlorobiphenyl co-treated with 2,4,5,2',4',5'-hexachlorobiphenyl co-treated with PCB 180] results in increased expression of DYRK2 mRNA (PMID 25510870)
- [2,4,4'-trichlorobiphenyl co-treated with the compound co-treated with 2,4,5,2',5'-pentachlorobiphenyl co-treated with 2,2',3',4,4',5-hexachlorobiphenyl co-treated with 2,4,5,2',4',5'-hexachlorobiphenyl co-treated with PCB 180] results in increased expression of E2F2 mRNA (PMID 25510870)
- [2,4,4'-trichlorobiphenyl co-treated with the compound co-treated with 2,4,5,2',5'-pentachlorobiphenyl co-treated with 2,2',3',4,4',5-hexachlorobiphenyl co-treated with 2,4,5,2',4',5'-hexachlorobiphenyl co-treated with PCB 180] results in increased expression of E2F7 mRNA (PMID 25510870)
- [2,4,4'-trichlorobiphenyl co-treated with the compound co-treated with 2,4,5,2',5'-pentachlorobiphenyl co-treated with 2,2',3',4,4',5-hexachlorobiphenyl co-treated with 2,4,5,2',4',5'-hexachlorobiphenyl co-treated with PCB 180] results in increased expression of E2F8 mRNA (PMID 25510870)
- [2,4,4'-trichlorobiphenyl co-treated with the compound co-treated with 2,4,5,2',5'-pentachlorobiphenyl co-treated with 2,2',3',4,4',5-hexachlorobiphenyl co-treated with 2,4,5,2',4',5'-hexachlorobiphenyl co-treated with PCB 180] results in increased expression of EBF1 mRNA (PMID 25510870)
- [2,4,4'-trichlorobiphenyl co-treated with the compound co-treated with 2,4,5,2',5'-pentachlorobiphenyl co-treated with 2,2',3',4,4',5-hexachlorobiphenyl co-treated with 2,4,5,2',4',5'-hexachlorobiphenyl co-treated with PCB 180] results in increased expression of EBF2 mRNA (PMID 25510870)
- [2,4,4'-trichlorobiphenyl co-treated with the compound co-treated with 2,4,5,2',5'-pentachlorobiphenyl co-treated with 2,2',3',4,4',5-hexachlorobiphenyl co-treated with 2,4,5,2',4',5'-hexachlorobiphenyl co-treated with PCB 180] results in increased expression of EBF3 mRNA (PMID 25510870)
- [2,4,4'-trichlorobiphenyl co-treated with the compound co-treated with 2,4,5,2',5'-pentachlorobiphenyl co-treated with 2,2',3',4,4',5-hexachlorobiphenyl co-treated with 2,4,5,2',4',5'-hexachlorobiphenyl co-treated with PCB 180] results in increased expression of ECT2 mRNA (PMID 25510870)
- [2,4,4'-trichlorobiphenyl co-treated with the compound co-treated with 2,4,5,2',5'-pentachlorobiphenyl co-treated with 2,2',3',4,4',5-hexachlorobiphenyl co-treated with 2,4,5,2',4',5'-hexachlorobiphenyl co-treated with PCB 180] results in decreased expression of EEF2K mRNA (PMID 25510870)
- [2,4,4'-trichlorobiphenyl co-treated with the compound co-treated with 2,4,5,2',5'-pentachlorobiphenyl co-treated with 2,2',3',4,4',5-hexachlorobiphenyl co-treated with 2,4,5,2',4',5'-hexachlorobiphenyl co-treated with PCB 180] results in increased expression of EFCAB11 mRNA (PMID 25510870)
- [2,4,4'-trichlorobiphenyl co-treated with the compound co-treated with 2,4,5,2',5'-pentachlorobiphenyl co-treated with 2,2',3',4,4',5-hexachlorobiphenyl co-treated with 2,4,5,2',4',5'-hexachlorobiphenyl co-treated with PCB 180] results in decreased expression of EFNA3 mRNA (PMID 25510870)
- [2,4,4'-trichlorobiphenyl co-treated with the compound co-treated with 2,4,5,2',5'-pentachlorobiphenyl co-treated with 2,2',3',4,4',5-hexachlorobiphenyl co-treated with 2,4,5,2',4',5'-hexachlorobiphenyl co-treated with PCB 180] results in increased expression of EGF mRNA (PMID 25510870)
- [2,4,4'-trichlorobiphenyl co-treated with the compound co-treated with 2,4,5,2',5'-pentachlorobiphenyl co-treated with 2,2',3',4,4',5-hexachlorobiphenyl co-treated with 2,4,5,2',4',5'-hexachlorobiphenyl co-treated with PCB 180] results in increased expression of EIF4EBP3 mRNA (PMID 25510870)
- [2,4,4'-trichlorobiphenyl co-treated with the compound co-treated with 2,4,5,2',5'-pentachlorobiphenyl co-treated with 2,2',3',4,4',5-hexachlorobiphenyl co-treated with 2,4,5,2',4',5'-hexachlorobiphenyl co-treated with PCB 180] results in increased expression of ELAVL2 mRNA (PMID 25510870)
- [2,4,4'-trichlorobiphenyl co-treated with the compound co-treated with 2,4,5,2',5'-pentachlorobiphenyl co-treated with 2,2',3',4,4',5-hexachlorobiphenyl co-treated with 2,4,5,2',4',5'-hexachlorobiphenyl co-treated with PCB 180] results in decreased expression of ELF4 mRNA (PMID 25510870)
- [2,4,4'-trichlorobiphenyl co-treated with the compound co-treated with 2,4,5,2',5'-pentachlorobiphenyl co-treated with 2,2',3',4,4',5-hexachlorobiphenyl co-treated with 2,4,5,2',4',5'-hexachlorobiphenyl co-treated with PCB 180] results in decreased expression of ELK4 mRNA (PMID 25510870)
- [2,4,4'-trichlorobiphenyl co-treated with the compound co-treated with 2,4,5,2',5'-pentachlorobiphenyl co-treated with 2,2',3',4,4',5-hexachlorobiphenyl co-treated with 2,4,5,2',4',5'-hexachlorobiphenyl co-treated with PCB 180] results in increased expression of ELL3 mRNA (PMID 25510870)
- [2,4,4'-trichlorobiphenyl co-treated with the compound co-treated with 2,4,5,2',5'-pentachlorobiphenyl co-treated with 2,2',3',4,4',5-hexachlorobiphenyl co-treated with 2,4,5,2',4',5'-hexachlorobiphenyl co-treated with PCB 180] results in decreased expression of ELMO3 mRNA (PMID 25510870)
- [2,4,4'-trichlorobiphenyl co-treated with the compound co-treated with 2,4,5,2',5'-pentachlorobiphenyl co-treated with 2,2',3',4,4',5-hexachlorobiphenyl co-treated with 2,4,5,2',4',5'-hexachlorobiphenyl co-treated with PCB 180] results in increased expression of ENC1 mRNA (PMID 25510870)
- [2,4,4'-trichlorobiphenyl co-treated with the compound co-treated with 2,4,5,2',5'-pentachlorobiphenyl co-treated with 2,2',3',4,4',5-hexachlorobiphenyl co-treated with 2,4,5,2',4',5'-hexachlorobiphenyl co-treated with PCB 180] results in decreased expression of ENO2 mRNA (PMID 25510870)
- [2,4,4'-trichlorobiphenyl co-treated with the compound co-treated with 2,4,5,2',5'-pentachlorobiphenyl co-treated with 2,2',3',4,4',5-hexachlorobiphenyl co-treated with 2,4,5,2',4',5'-hexachlorobiphenyl co-treated with PCB 180] results in decreased expression of ENPP2 mRNA (PMID 25510870)
- [2,4,4'-trichlorobiphenyl co-treated with the compound co-treated with 2,4,5,2',5'-pentachlorobiphenyl co-treated with 2,2',3',4,4',5-hexachlorobiphenyl co-treated with 2,4,5,2',4',5'-hexachlorobiphenyl co-treated with PCB 180] results in decreased expression of ENTPD4 mRNA (PMID 25510870)
- [2,4,4'-trichlorobiphenyl co-treated with the compound co-treated with 2,4,5,2',5'-pentachlorobiphenyl co-treated with 2,2',3',4,4',5-hexachlorobiphenyl co-treated with 2,4,5,2',4',5'-hexachlorobiphenyl co-treated with PCB 180] results in increased expression of EOMES mRNA (PMID 25510870)
- [2,4,4'-trichlorobiphenyl co-treated with the compound co-treated with 2,4,5,2',5'-pentachlorobiphenyl co-treated with 2,2',3',4,4',5-hexachlorobiphenyl co-treated with 2,4,5,2',4',5'-hexachlorobiphenyl co-treated with PCB 180] results in increased expression of EP400 mRNA (PMID 25510870)
- [2,4,4'-trichlorobiphenyl co-treated with the compound co-treated with 2,4,5,2',5'-pentachlorobiphenyl co-treated with 2,2',3',4,4',5-hexachlorobiphenyl co-treated with 2,4,5,2',4',5'-hexachlorobiphenyl co-treated with PCB 180] results in decreased expression of EPB41L5 mRNA (PMID 25510870)
- [2,4,4'-trichlorobiphenyl co-treated with the compound co-treated with 2,4,5,2',5'-pentachlorobiphenyl co-treated with 2,2',3',4,4',5-hexachlorobiphenyl co-treated with 2,4,5,2',4',5'-hexachlorobiphenyl co-treated with PCB 180] results in decreased expression of EPHA5 mRNA (PMID 25510870)
- [2,4,4'-trichlorobiphenyl co-treated with the compound co-treated with 2,4,5,2',5'-pentachlorobiphenyl co-treated with 2,2',3',4,4',5-hexachlorobiphenyl co-treated with 2,4,5,2',4',5'-hexachlorobiphenyl co-treated with PCB 180] results in decreased expression of EPPIN mRNA (PMID 25510870)
- [2,4,4'-trichlorobiphenyl co-treated with the compound co-treated with 2,4,5,2',5'-pentachlorobiphenyl co-treated with 2,2',3',4,4',5-hexachlorobiphenyl co-treated with 2,4,5,2',4',5'-hexachlorobiphenyl co-treated with PCB 180] results in decreased expression of EPS8L2 mRNA (PMID 25510870)
- [2,4,4'-trichlorobiphenyl co-treated with the compound co-treated with 2,4,5,2',5'-pentachlorobiphenyl co-treated with 2,2',3',4,4',5-hexachlorobiphenyl co-treated with 2,4,5,2',4',5'-hexachlorobiphenyl co-treated with PCB 180] results in increased expression of ERCC6L mRNA (PMID 25510870)
- [2,4,4'-trichlorobiphenyl co-treated with the compound co-treated with 2,4,5,2',5'-pentachlorobiphenyl co-treated with 2,2',3',4,4',5-hexachlorobiphenyl co-treated with 2,4,5,2',4',5'-hexachlorobiphenyl co-treated with PCB 180] results in increased expression of ERI1 mRNA (PMID 25510870)
- [2,4,4'-trichlorobiphenyl co-treated with the compound co-treated with 2,4,5,2',5'-pentachlorobiphenyl co-treated with 2,2',3',4,4',5-hexachlorobiphenyl co-treated with 2,4,5,2',4',5'-hexachlorobiphenyl co-treated with PCB 180] results in decreased expression of ERI2 mRNA (PMID 25510870)
- [2,4,4'-trichlorobiphenyl co-treated with the compound co-treated with 2,4,5,2',5'-pentachlorobiphenyl co-treated with 2,2',3',4,4',5-hexachlorobiphenyl co-treated with 2,4,5,2',4',5'-hexachlorobiphenyl co-treated with PCB 180] results in decreased expression of ESCO1 mRNA (PMID 25510870)
- [2,4,4'-trichlorobiphenyl co-treated with the compound co-treated with 2,4,5,2',5'-pentachlorobiphenyl co-treated with 2,2',3',4,4',5-hexachlorobiphenyl co-treated with 2,4,5,2',4',5'-hexachlorobiphenyl co-treated with PCB 180] results in increased expression of ESCO2 mRNA (PMID 25510870)
- [2,4,4'-trichlorobiphenyl co-treated with the compound co-treated with 2,4,5,2',5'-pentachlorobiphenyl co-treated with 2,2',3',4,4',5-hexachlorobiphenyl co-treated with 2,4,5,2',4',5'-hexachlorobiphenyl co-treated with PCB 180] results in increased expression of ESPL1 mRNA (PMID 25510870)
- [2,4,4'-trichlorobiphenyl co-treated with the compound co-treated with 2,4,5,2',5'-pentachlorobiphenyl co-treated with 2,2',3',4,4',5-hexachlorobiphenyl co-treated with 2,4,5,2',4',5'-hexachlorobiphenyl co-treated with PCB 180] results in decreased expression of ESRRB mRNA (PMID 25510870)
- [2,4,4'-trichlorobiphenyl co-treated with the compound co-treated with 2,4,5,2',5'-pentachlorobiphenyl co-treated with 2,2',3',4,4',5-hexachlorobiphenyl co-treated with 2,4,5,2',4',5'-hexachlorobiphenyl co-treated with PCB 180] results in decreased expression of ESYT3 mRNA (PMID 25510870)
- [2,4,4'-trichlorobiphenyl co-treated with the compound co-treated with 2,4,5,2',5'-pentachlorobiphenyl co-treated with 2,2',3',4,4',5-hexachlorobiphenyl co-treated with 2,4,5,2',4',5'-hexachlorobiphenyl co-treated with PCB 180] results in decreased expression of ETNPPL mRNA (PMID 25510870)
- [2,4,4'-trichlorobiphenyl co-treated with the compound co-treated with 2,4,5,2',5'-pentachlorobiphenyl co-treated with 2,2',3',4,4',5-hexachlorobiphenyl co-treated with 2,4,5,2',4',5'-hexachlorobiphenyl co-treated with PCB 180] results in decreased expression of ETV1 mRNA (PMID 25510870)
- [2,4,4'-trichlorobiphenyl co-treated with the compound co-treated with 2,4,5,2',5'-pentachlorobiphenyl co-treated with 2,2',3',4,4',5-hexachlorobiphenyl co-treated with 2,4,5,2',4',5'-hexachlorobiphenyl co-treated with PCB 180] results in increased expression of EXO1 mRNA (PMID 25510870)
- [2,4,4'-trichlorobiphenyl co-treated with the compound co-treated with 2,4,5,2',5'-pentachlorobiphenyl co-treated with 2,2',3',4,4',5-hexachlorobiphenyl co-treated with 2,4,5,2',4',5'-hexachlorobiphenyl co-treated with PCB 180] results in increased expression of EZH2 mRNA (PMID 25510870)
- [2,4,4'-trichlorobiphenyl co-treated with the compound co-treated with 2,4,5,2',5'-pentachlorobiphenyl co-treated with 2,2',3',4,4',5-hexachlorobiphenyl co-treated with 2,4,5,2',4',5'-hexachlorobiphenyl co-treated with PCB 180] results in increased expression of F2R mRNA (PMID 25510870)
- [2,4,4'-trichlorobiphenyl co-treated with the compound co-treated with 2,4,5,2',5'-pentachlorobiphenyl co-treated with 2,2',3',4,4',5-hexachlorobiphenyl co-treated with 2,4,5,2',4',5'-hexachlorobiphenyl co-treated with PCB 180] results in decreased expression of FABP9 mRNA (PMID 25510870)
- [2,4,4'-trichlorobiphenyl co-treated with the compound co-treated with 2,4,5,2',5'-pentachlorobiphenyl co-treated with 2,2',3',4,4',5-hexachlorobiphenyl co-treated with 2,4,5,2',4',5'-hexachlorobiphenyl co-treated with PCB 180] results in decreased expression of FAIM2 mRNA (PMID 25510870)
- [2,4,4'-trichlorobiphenyl co-treated with the compound co-treated with 2,4,5,2',5'-pentachlorobiphenyl co-treated with 2,2',3',4,4',5-hexachlorobiphenyl co-treated with 2,4,5,2',4',5'-hexachlorobiphenyl co-treated with PCB 180] results in decreased expression of FAM13C mRNA (PMID 25510870)
- [2,4,4'-trichlorobiphenyl co-treated with the compound co-treated with 2,4,5,2',5'-pentachlorobiphenyl co-treated with 2,2',3',4,4',5-hexachlorobiphenyl co-treated with 2,4,5,2',4',5'-hexachlorobiphenyl co-treated with PCB 180] results in decreased expression of FAM217B mRNA (PMID 25510870)
- [2,4,4'-trichlorobiphenyl co-treated with the compound co-treated with 2,4,5,2',5'-pentachlorobiphenyl co-treated with 2,2',3',4,4',5-hexachlorobiphenyl co-treated with 2,4,5,2',4',5'-hexachlorobiphenyl co-treated with PCB 180] results in decreased expression of FAM43B mRNA (PMID 25510870)
- [2,4,4'-trichlorobiphenyl co-treated with the compound co-treated with 2,4,5,2',5'-pentachlorobiphenyl co-treated with 2,2',3',4,4',5-hexachlorobiphenyl co-treated with 2,4,5,2',4',5'-hexachlorobiphenyl co-treated with PCB 180] results in increased expression of FAM53B mRNA (PMID 25510870)
- [2,4,4'-trichlorobiphenyl co-treated with the compound co-treated with 2,4,5,2',5'-pentachlorobiphenyl co-treated with 2,2',3',4,4',5-hexachlorobiphenyl co-treated with 2,4,5,2',4',5'-hexachlorobiphenyl co-treated with PCB 180] results in increased expression of FANCA mRNA (PMID 25510870)
- [2,4,4'-trichlorobiphenyl co-treated with the compound co-treated with 2,4,5,2',5'-pentachlorobiphenyl co-treated with 2,2',3',4,4',5-hexachlorobiphenyl co-treated with 2,4,5,2',4',5'-hexachlorobiphenyl co-treated with PCB 180] results in increased expression of FANCD2 mRNA (PMID 25510870)
- [2,4,4'-trichlorobiphenyl co-treated with the compound co-treated with 2,4,5,2',5'-pentachlorobiphenyl co-treated with 2,2',3',4,4',5-hexachlorobiphenyl co-treated with 2,4,5,2',4',5'-hexachlorobiphenyl co-treated with PCB 180] results in increased expression of FANCI mRNA (PMID 25510870)
- [2,4,4'-trichlorobiphenyl co-treated with the compound co-treated with 2,4,5,2',5'-pentachlorobiphenyl co-treated with 2,2',3',4,4',5-hexachlorobiphenyl co-treated with 2,4,5,2',4',5'-hexachlorobiphenyl co-treated with PCB 180] results in increased expression of FARSA mRNA (PMID 25510870)
- [2,4,4'-trichlorobiphenyl co-treated with the compound co-treated with 2,4,5,2',5'-pentachlorobiphenyl co-treated with 2,2',3',4,4',5-hexachlorobiphenyl co-treated with 2,4,5,2',4',5'-hexachlorobiphenyl co-treated with PCB 180] results in increased expression of FASTKD2 mRNA (PMID 25510870)
- [2,4,4'-trichlorobiphenyl co-treated with the compound co-treated with 2,4,5,2',5'-pentachlorobiphenyl co-treated with 2,2',3',4,4',5-hexachlorobiphenyl co-treated with 2,4,5,2',4',5'-hexachlorobiphenyl co-treated with PCB 180] results in decreased expression of FAT2 mRNA (PMID 25510870)
- [2,4,4'-trichlorobiphenyl co-treated with the compound co-treated with 2,4,5,2',5'-pentachlorobiphenyl co-treated with 2,2',3',4,4',5-hexachlorobiphenyl co-treated with 2,4,5,2',4',5'-hexachlorobiphenyl co-treated with PCB 180] results in increased expression of FAT3 mRNA (PMID 25510870)
- [2,4,4'-trichlorobiphenyl co-treated with the compound co-treated with 2,4,5,2',5'-pentachlorobiphenyl co-treated with 2,2',3',4,4',5-hexachlorobiphenyl co-treated with 2,4,5,2',4',5'-hexachlorobiphenyl co-treated with PCB 180] results in increased expression of FBXO5 mRNA (PMID 25510870)
- [2,4,4'-trichlorobiphenyl co-treated with the compound co-treated with 2,4,5,2',5'-pentachlorobiphenyl co-treated with 2,2',3',4,4',5-hexachlorobiphenyl co-treated with 2,4,5,2',4',5'-hexachlorobiphenyl co-treated with PCB 180] results in increased expression of FCGR1 mRNA (PMID 25510870)
- [2,4,4'-trichlorobiphenyl co-treated with the compound co-treated with 2,4,5,2',5'-pentachlorobiphenyl co-treated with 2,2',3',4,4',5-hexachlorobiphenyl co-treated with 2,4,5,2',4',5'-hexachlorobiphenyl co-treated with PCB 180] results in increased expression of FCRL5 mRNA (PMID 25510870)
- [2,4,4'-trichlorobiphenyl co-treated with the compound co-treated with 2,4,5,2',5'-pentachlorobiphenyl co-treated with 2,2',3',4,4',5-hexachlorobiphenyl co-treated with 2,4,5,2',4',5'-hexachlorobiphenyl co-treated with PCB 180] results in decreased expression of FER1L4 mRNA (PMID 25510870)
- [2,4,4'-trichlorobiphenyl co-treated with the compound co-treated with 2,4,5,2',5'-pentachlorobiphenyl co-treated with 2,2',3',4,4',5-hexachlorobiphenyl co-treated with 2,4,5,2',4',5'-hexachlorobiphenyl co-treated with PCB 180] results in increased expression of FGD1 mRNA (PMID 25510870)
- [2,4,4'-trichlorobiphenyl co-treated with the compound co-treated with 2,4,5,2',5'-pentachlorobiphenyl co-treated with 2,2',3',4,4',5-hexachlorobiphenyl co-treated with 2,4,5,2',4',5'-hexachlorobiphenyl co-treated with PCB 180] results in decreased expression of FGD4 mRNA (PMID 25510870)
- [2,4,4'-trichlorobiphenyl co-treated with the compound co-treated with 2,4,5,2',5'-pentachlorobiphenyl co-treated with 2,2',3',4,4',5-hexachlorobiphenyl co-treated with 2,4,5,2',4',5'-hexachlorobiphenyl co-treated with PCB 180] results in decreased expression of FGF1 mRNA (PMID 25510870)
- [2,4,4'-trichlorobiphenyl co-treated with the compound co-treated with 2,4,5,2',5'-pentachlorobiphenyl co-treated with 2,2',3',4,4',5-hexachlorobiphenyl co-treated with 2,4,5,2',4',5'-hexachlorobiphenyl co-treated with PCB 180] results in decreased expression of FGF12 mRNA (PMID 25510870)
- [2,4,4'-trichlorobiphenyl co-treated with the compound co-treated with 2,4,5,2',5'-pentachlorobiphenyl co-treated with 2,2',3',4,4',5-hexachlorobiphenyl co-treated with 2,4,5,2',4',5'-hexachlorobiphenyl co-treated with PCB 180] results in decreased expression of FGF14 mRNA (PMID 25510870)
- [2,4,4'-trichlorobiphenyl co-treated with the compound co-treated with 2,4,5,2',5'-pentachlorobiphenyl co-treated with 2,2',3',4,4',5-hexachlorobiphenyl co-treated with 2,4,5,2',4',5'-hexachlorobiphenyl co-treated with PCB 180] results in decreased expression of FGF21 mRNA (PMID 25510870)
- [2,4,4'-trichlorobiphenyl co-treated with the compound co-treated with 2,4,5,2',5'-pentachlorobiphenyl co-treated with 2,2',3',4,4',5-hexachlorobiphenyl co-treated with 2,4,5,2',4',5'-hexachlorobiphenyl co-treated with PCB 180] results in increased expression of FGF3 mRNA (PMID 25510870)
- [2,4,4'-trichlorobiphenyl co-treated with the compound co-treated with 2,4,5,2',5'-pentachlorobiphenyl co-treated with 2,2',3',4,4',5-hexachlorobiphenyl co-treated with 2,4,5,2',4',5'-hexachlorobiphenyl co-treated with PCB 180] results in decreased expression of FGF6 mRNA (PMID 25510870)
- [2,4,4'-trichlorobiphenyl co-treated with the compound co-treated with 2,4,5,2',5'-pentachlorobiphenyl co-treated with 2,2',3',4,4',5-hexachlorobiphenyl co-treated with 2,4,5,2',4',5'-hexachlorobiphenyl co-treated with PCB 180] results in decreased expression of FGF7 mRNA (PMID 25510870)
- [2,4,4'-trichlorobiphenyl co-treated with the compound co-treated with 2,4,5,2',5'-pentachlorobiphenyl co-treated with 2,2',3',4,4',5-hexachlorobiphenyl co-treated with 2,4,5,2',4',5'-hexachlorobiphenyl co-treated with PCB 180] results in decreased expression of FGGY mRNA (PMID 25510870)
- [2,4,4'-trichlorobiphenyl co-treated with the compound co-treated with 2,4,5,2',5'-pentachlorobiphenyl co-treated with 2,2',3',4,4',5-hexachlorobiphenyl co-treated with 2,4,5,2',4',5'-hexachlorobiphenyl co-treated with PCB 180] results in decreased expression of FHIP1A mRNA (PMID 25510870)
- [2,4,4'-trichlorobiphenyl co-treated with the compound co-treated with 2,4,5,2',5'-pentachlorobiphenyl co-treated with 2,2',3',4,4',5-hexachlorobiphenyl co-treated with 2,4,5,2',4',5'-hexachlorobiphenyl co-treated with PCB 180] results in increased expression of FIGNL1 mRNA (PMID 25510870)
- [2,4,4'-trichlorobiphenyl co-treated with the compound co-treated with 2,4,5,2',5'-pentachlorobiphenyl co-treated with 2,2',3',4,4',5-hexachlorobiphenyl co-treated with 2,4,5,2',4',5'-hexachlorobiphenyl co-treated with PCB 180] results in increased expression of FITM1 mRNA (PMID 25510870)
- [2,4,4'-trichlorobiphenyl co-treated with the compound co-treated with 2,4,5,2',5'-pentachlorobiphenyl co-treated with 2,2',3',4,4',5-hexachlorobiphenyl co-treated with 2,4,5,2',4',5'-hexachlorobiphenyl co-treated with PCB 180] results in decreased expression of FKBP1A mRNA (PMID 25510870)
- [2,4,4'-trichlorobiphenyl co-treated with the compound co-treated with 2,4,5,2',5'-pentachlorobiphenyl co-treated with 2,2',3',4,4',5-hexachlorobiphenyl co-treated with 2,4,5,2',4',5'-hexachlorobiphenyl co-treated with PCB 180] results in increased expression of FLNA mRNA (PMID 25510870)
- [2,4,4'-trichlorobiphenyl co-treated with the compound co-treated with 2,4,5,2',5'-pentachlorobiphenyl co-treated with 2,2',3',4,4',5-hexachlorobiphenyl co-treated with 2,4,5,2',4',5'-hexachlorobiphenyl co-treated with PCB 180] results in increased expression of FLT1 mRNA (PMID 25510870)
- [2,4,4'-trichlorobiphenyl co-treated with the compound co-treated with 2,4,5,2',5'-pentachlorobiphenyl co-treated with 2,2',3',4,4',5-hexachlorobiphenyl co-treated with 2,4,5,2',4',5'-hexachlorobiphenyl co-treated with PCB 180] results in increased expression of FN1 mRNA (PMID 25510870)
- [2,4,4'-trichlorobiphenyl co-treated with the compound co-treated with 2,4,5,2',5'-pentachlorobiphenyl co-treated with 2,2',3',4,4',5-hexachlorobiphenyl co-treated with 2,4,5,2',4',5'-hexachlorobiphenyl co-treated with PCB 180] results in decreased expression of FNBP1 mRNA (PMID 25510870)
- [2,4,4'-trichlorobiphenyl co-treated with the compound co-treated with 2,4,5,2',5'-pentachlorobiphenyl co-treated with 2,2',3',4,4',5-hexachlorobiphenyl co-treated with 2,4,5,2',4',5'-hexachlorobiphenyl co-treated with PCB 180] results in increased expression of FNBP1L mRNA (PMID 25510870)
- [2,4,4'-trichlorobiphenyl co-treated with the compound co-treated with 2,4,5,2',5'-pentachlorobiphenyl co-treated with 2,2',3',4,4',5-hexachlorobiphenyl co-treated with 2,4,5,2',4',5'-hexachlorobiphenyl co-treated with PCB 180] results in increased expression of FNBP4 mRNA (PMID 25510870)
- [2,4,4'-trichlorobiphenyl co-treated with the compound co-treated with 2,4,5,2',5'-pentachlorobiphenyl co-treated with 2,2',3',4,4',5-hexachlorobiphenyl co-treated with 2,4,5,2',4',5'-hexachlorobiphenyl co-treated with PCB 180] results in increased expression of FNDC1 mRNA (PMID 25510870)
- [2,4,4'-trichlorobiphenyl co-treated with the compound co-treated with 2,4,5,2',5'-pentachlorobiphenyl co-treated with 2,2',3',4,4',5-hexachlorobiphenyl co-treated with 2,4,5,2',4',5'-hexachlorobiphenyl co-treated with PCB 180] results in decreased expression of FOLR1 mRNA (PMID 25510870)
- [2,4,4'-trichlorobiphenyl co-treated with the compound co-treated with 2,4,5,2',5'-pentachlorobiphenyl co-treated with 2,2',3',4,4',5-hexachlorobiphenyl co-treated with 2,4,5,2',4',5'-hexachlorobiphenyl co-treated with PCB 180] results in decreased expression of FOXL2 mRNA (PMID 25510870)
- [2,4,4'-trichlorobiphenyl co-treated with the compound co-treated with 2,4,5,2',5'-pentachlorobiphenyl co-treated with 2,2',3',4,4',5-hexachlorobiphenyl co-treated with 2,4,5,2',4',5'-hexachlorobiphenyl co-treated with PCB 180] results in increased expression of FOXM1 mRNA (PMID 25510870)
- [2,4,4'-trichlorobiphenyl co-treated with the compound co-treated with 2,4,5,2',5'-pentachlorobiphenyl co-treated with 2,2',3',4,4',5-hexachlorobiphenyl co-treated with 2,4,5,2',4',5'-hexachlorobiphenyl co-treated with PCB 180] results in increased expression of FOXP1 mRNA (PMID 25510870)
- [2,4,4'-trichlorobiphenyl co-treated with the compound co-treated with 2,4,5,2',5'-pentachlorobiphenyl co-treated with 2,2',3',4,4',5-hexachlorobiphenyl co-treated with 2,4,5,2',4',5'-hexachlorobiphenyl co-treated with PCB 180] results in increased expression of FOXP2 mRNA (PMID 25510870)
- [2,4,4'-trichlorobiphenyl co-treated with the compound co-treated with 2,4,5,2',5'-pentachlorobiphenyl co-treated with 2,2',3',4,4',5-hexachlorobiphenyl co-treated with 2,4,5,2',4',5'-hexachlorobiphenyl co-treated with PCB 180] results in increased expression of FRMD4A mRNA (PMID 25510870)
- [2,4,4'-trichlorobiphenyl co-treated with the compound co-treated with 2,4,5,2',5'-pentachlorobiphenyl co-treated with 2,2',3',4,4',5-hexachlorobiphenyl co-treated with 2,4,5,2',4',5'-hexachlorobiphenyl co-treated with PCB 180] results in increased expression of FRMPD3 mRNA (PMID 25510870)
- [2,4,4'-trichlorobiphenyl co-treated with the compound co-treated with 2,4,5,2',5'-pentachlorobiphenyl co-treated with 2,2',3',4,4',5-hexachlorobiphenyl co-treated with 2,4,5,2',4',5'-hexachlorobiphenyl co-treated with PCB 180] results in decreased expression of FRMPD4 mRNA (PMID 25510870)

Compound: 2,5,2',5'-tetrachlorobiphenyl (MeSH C009407)
